MNXR139989: pyroglutamyl-peptidase I

Reaction: 5-oxo-L-proline (MNXM722719) + N-terminal L-alpha-amino-acid residue (MNXM729029) = a [protein] with an N-terminal 5-oxo-L-proline (MNXM744013) + H2O (WATER)
Mass and charge balanced.
EC numbers: 3.4.19.3 (pyroglutamyl-peptidase I)

The same reaction in each source database:
- MetaCyc PYROGLUTAMYL-PEPTIDASE-I-RXN: a [protein] with an N-terminal 5-oxo-L-proline + H2O => 5-oxo-L-proline + a peptide
